# uncharacterized protein
KEGG ortholog K09126

## Functional classification
- KEGG Orthology (KO) > Not Included in Pathway or Brite > Poorly characterized > Function unknown

## Cross-references
- COG: COG1751
